ANO2: pathway-derived functional interactions
Reactome functional interaction network. Organism: Homo sapiens.

ANO2 acts on [activation] TMPRSS2.
ANO2 is acted on by [activation] CLCA1, CLCA2, CLCA4.